Regulon: ABI5 regulon
Species: Arabidopsis thaliana
Database: ATRM (Arabidopsis Transcriptional Regulatory Map)
Regulator gene: AT2G36270, Basic-leucine zipper (bZIP) transcription factor family protein

Activated targets (8):
- ABI5 (AT2G36270), Basic-leucine zipper (bZIP) transcription factor family protein: PMID 10760247, 19392689, 11115891, 18441225, 12177466
- GEA6 (AT2G40170), Stress induced protein: PMID 12000684, 19541597, 17461784, 12410810, 12084834
- PP2CA (AT3G11410), protein phosphatase 2CA: PMID 16339800
- EM1 (AT3G51810), Stress induced protein: PMID 12000684, 19622176, 12410810, 12084834
- OEP16-2 (AT4G16160), Mitochondrial import inner membrane translocase subunit Tim17/Tim22/Tim23 family protein: PMID 16709189
- WRKY2 (AT5G56270), WRKY DNA-binding protein 2: PMID 19622176
- SDH2-3 (AT5G65165), succinate dehydrogenase 2-3: PMID 19261733
- AT5G66400, Dehydrin family protein: PMID 18332440

Repressed targets (1):
- ZFP8 (AT2G41940), zinc finger protein 8: PMID 17704233
